# MetR - Burkholderia

Organism: Burkholderia
Source: RegPrecise 3
Regulator type: Transcription factor
Regulation mode: repressor (activator)
Genomes: Burkholderia mallei ATCC 23344 (2 genes); Burkholderia vietnamiensis G4 (2 genes); Burkholderia pseudomallei K96243 (2 genes); Burkholderia cepacia AMMD (2 genes); Burkholderia phymatum STM815 (2 genes); Burkholderia sp. 383 (5 genes); Burkholderia glumae BGR1 (4 genes)
Most common sites: ATGGCATTATTTCAT, ATGAAATAATGCCAT, ATGAATTTTTTTCAA, TTGAAAAAAATTCAT, ATGAAATTAATCCAT, ATGGATTAATTTCAT

Regulated gene orthologs, most conserved first:
- metR (Homocysteine-responsive transcriptional regulator of methionine metabolism, LysR family): 7 of 7 genomes (BMA0468, Bcep1808_3538, BPSL2546, Bamb_4647, Bphy_5471, Bcep18194_B0361, bglu_1g08420)
- metE (5-methyltetrahydropteroyltriglutamate--homocysteine methyltransferase (EC 2.1.1.14)): 7 of 7 genomes (BMA0467, Bcep1808_3537, BPSL2545, Bamb_4646, Bphy_5470, Bcep18194_B0362, bglu_1g08430)
- PF08908 (Protein of unknown function DUF1852): 1 of 7 genomes (Bcep18194_C7370)
- metE2 (Methionine synthase II, vitamin-B12 independent (EC 2.1.1.14)): 1 of 7 genomes (Bcep18194_C7369)
- metR2 (Homocysteine-responsive transcriptional regulator of methionine metabolism, LysR family): 1 of 7 genomes (Bcep18194_C7372)

Biological process: Methionine biosynthesis
Effector: Homocysteine
Regulator family: LysR
